Possible Homo sapiens genes, matched automatically to the figure's text: CPM, ARRDC3, HLA-DOA, NR3C1, FOXP2, MAGEA4, FKBP10, MT4

Caption: Differentially expressed genes (P < 0.005 and fold change >1.5) are grouped with Ingenuity Pathway Analysis to identify affected pathways and key central regulatory genes. (A) Pathway involved in Embryonic development, organ development and organ morphology. (B) Pathway involved in Cell cycle and carbohydrate metabolism. Grey genes are identified as DE genes in RNA-Seq: 14 and 12 DE genes in the two pathways, respectively.
Paper: Differential Expression of Genes and DNA Methylation associated with Prenatal Protein Undernutrition by Albumen Removal in an avian model. Els Willems, et al. Sci Rep. 2016;6:20837. PMC4748411, F4
Pathway figure: Differential Expression of Genes and DNA Methylation associated with Prenatal Protein Undernutrition by Albumen Removal in an avian model
